A compound

Properties:
Formula: C25H48N6O8
Exact mass: 560.3534
Mol weight: 560.68

Pathways:
Biosynthesis of various siderophores (map00975)
Metabolic pathways (map01100)
Biosynthesis of secondary metabolites (map01110)

Classification:
Lipids > FA  Fatty acyls > FA08 Fatty amides > FA0802 N-acyl amines

The compound described above: Deferoxamine
KEGG compound C06940
Also called: Desferrioxamine B

Comment:
Same as: D03670

Cross-references:
CAS: 70-51-9
PubChem: 9155
LIPIDMAPS: LMFA08020169
PDB-CCD: KTY[PDBj]
NIKKAJI: J10.199K
